Pathway figure: Aberrant O-glycosylation and anti-glycan antibodies in an autoimmune disease IgA nephropathy and breast adenocarcionoma
Paper: Aberrant O-glycosylation and anti-glycan antibodies in an autoimmune disease IgA nephropathy and breast adenocarcionoma. Milada Stuchlová Horynová, et al. Cell Mol Life Sci. ;70(5):829-839. PMC3745718, F2
Text mining of the figure suggests these Mus musculus genes: Muc1, Gal, hsh

Caption: O-glycosylation is initiated by a family of enzymes known as the UDP-GalNAc:polypeptide N-acetylgalactosaminyltransferases (GalNAc-Ts); these enzymes catalyze the transfer of GalNAc from UDP-GalNAc to the hydroxyl group on Ser or Thr residues (S/T). A – Biosynthesis of O-linked glycans of circulatory IgA1 can be initiated by GalNAc-T1, 2, 11, and possibly by other GalNAc-Ts and followed by addition of Gal from UDP-Gal catalyzed by the Core 1 β1,3-galactosyltransferase 1 (C1GalT1). Synthesis of the stable enzyme C1GalT1 depends on Core 1 β1,3-galactosyltransferase-specific chaperone (Cosmc). The Core 1 disaccharide can be elongated with sialic acid residue(s) transferred from CMP-N-acetylneuraminic acid (CMP-NeuAc) by sialyltransferases to either Gal or GalNAc or both. The reactions are catalyzed by a Galβ1,3GalNAc α2,3-sialyltransferase (ST3Gal) and a α2,6-sialyltransferase (ST6GalNAc), respectively. In IgA1-producing cells, sialylation of GalNAc is catalyzed exclusively by ST6GalNAc-II ,. Patients with IgAN have elevated serum levels of aberrantly glycosylated IgA1, with some of their O-glycans Gal-deficient and, thus, composed of GalNAc or sialylated GalNAc . This aberrancy is a result of changes in the activities of two glycosyltransferases, decreased C1GalT1 and increased ST6GalNAc-II, in the IgA1-producing cells in the patients with IgAN . Sialylated GalNAc represents a terminal step of the O-glycosylation pathway, as it cannot be further modified (for review see ). B – Biosynthesis of O-linked glycans of MUC1 on mammary epithelial cells is initiated by GalNAc-T1, 2, 3, 4, 6, 7, 10, and followed by addition of Gal from UDP-Gal catalyzed by C1GalT1. The Core 1 disaccharide can be elongated with sialic acid residue(s) transferred from CMP-NeuAc by sialyltransferases to either Gal or GalNAc or both. The reactions are catalyzed by a Galβ1,3GalNAc α2,3-sialyltransferase (ST3Gal) and a α2,6-sialyltransferase (ST6GalNAc), respectively. In breast epithelial cells, sialylation of GalNAc is catalyzed by ST6GalNAc-I. The Core 1 can be branched by addition of GlcNAc, catalyzed by Core 2 β1,6-GlcNAc transferase (C2GnT), and further elongated by β1,4-Gal-transferase and β1,3-GlcNAc-transferase. In breast cancer epithelial cells, MUC1 is aberrantly expressed, and it contains less Core 2 glycans, more Core 1 glycans, and elevated level of sialylated Core 1 glycans and sialylated GalNAc. The aberrant glycosylation stems from decreased activity of C2GnT and increased activity of sialyltransferases, ST3Gal and ST6GalNAc-I ,,-. Furthermore, ST6GalNAc-I, C1GalT1, and C2GnT compete for the same acceptor, GalNAc ,,. Biosynthetic pathway of Core 3 O-glycans is not shown for simplicity, as these glycans are relatively uncommon on MUC1.
